A biosynthetic gene cluster
Organism: Pestalotiopsis fici (NCBI taxon 393283)
Biosynthetic class: other
Locus: KU963195.1
Annotation: completeness unknown, quality questionable.

Genes, in cluster order
iacA (APC57594.1; 343 aa, - strand): putative tyrosinase
iacB (APC93981.1; 262 aa, + strand): hypothetical protein
iacC (APC57595.1; 272 aa, - strand): SDR. predicted role: biosynthetic, additional
iacD (APC57596.1; 138 aa, - strand): EthD
iacE (APC57597.1; 439 aa, + strand): putative prenyltransferase. predicted role: biosynthetic; domains dmat
iacF (APC57598.1; 204 aa, + strand): putative cupin
iacG (APC57599.1; 248 aa, - strand): oxidase/reductase
iacH (APC93982.1; 512 aa, - strand): oxidase/reductase. predicted role: biosynthetic, additional
iacI (APC57600.1; 384 aa, - strand): regulator
iacJ (APC57601.1; 324 aa, + strand): oxidase/reductase. predicted role: biosynthetic, additional
iacK (APC57602.1; 670 aa, + strand): regulator
APC57603.1 (393 aa, + strand): hypothetical protein

References: PMID 29384350

This cluster makes iso-A82775C (MIBiG BGC0001624).

Compounds
iso-A82775C